A human disease entry

Genes:
* (LCCS1) GLE1 (GLE1 RNA export mediator)
* (LCCS2) ERBB3 (erb-b2 receptor tyrosine kinase 3)
* (LCCS3) PIP5K1C (phosphatidylinositol-4-phosphate 5-kinase type 1 gamma)
* (LCCS4) MYBPC1 (myosin binding protein C1)
* (LCCS5) DNM2 (dynamin 2)
* (LCCS6) ZBTB42 (zinc finger and BTB domain containing 42)
* (LCCS7) CNTNAP1 (contactin associated protein 1)
* (LCCS8) ADCY6 (adenylate cyclase 6)
* (LCCS9) ADGRG6 (adhesion G protein-coupled receptor G6)
* (LCCS10) NEK9 (NIMA related kinase 9)
* (LCCS11) GLDN (gliomedin)

Pathways:
* Cytoskeleton in muscle cells (hsa04820)

Networks:
* Cytoskeleton in muscle cells (nt06539)

Name of this disease: Lethal congenital contractural syndrome
KEGG disease H00865
Category: Congenital malformation

Lethal congenital contractural syndrome (LCCS) is a heterogeneous group of disorders characterized by congenital nonprogressive joint contractures with a severe form of arthrogryposis. LCCS is inherited in an autosomal recessive manner. It has a worldwide incidence, but it is more common in isolated populations, such as Finland and the Bedouin community in Israel. Several mutations associated with LCCS have been reported.

Classification:
* Human diseases in ICD-11 classification > 20 Developmental anomalies > Multiple developmental anomalies or syndromes > LD26  Syndromes with limb anomalies as a major feature
* Pathway-based classification of diseases > Cellular process > nt06539  Cytoskeleton in muscle cells

Cross-references:
* ICD-11: LD26.4Y
* MeSH: C537194 C564369 C566961
* OMIM: 253310 607598 611369 614915 615368 616248 616286 616287 616503 617022 617194

References:
* Nousiainen HO et al. Mutations in mRNA export mediator GLE1 result in a fetal motoneuron disease. Nat Genet 40:155-7 (2008) PMID:18204449 [GLE1]
* Narkis G et al. Lethal congenital contractural syndrome type 2 (LCCS2) is caused by a mutation in ERBB3 (Her3), a modulator of the phosphatidylinositol-3-kinase/Akt pathway. Am J Hum Genet 81:589-95 (2007) PMID:17701904 [ERBB3]
* Narkis G et al. Lethal contractural syndrome type 3 (LCCS3) is caused by a mutation in PIP5K1C, which encodes PIPKI gamma of the phophatidylinsitol pathway. Am J Hum Genet 81:530-9 (2007) PMID:17701898 [PIP5K1C]
* Markus B et al. Autosomal recessive lethal congenital contractural syndrome type 4 (LCCS4) caused by a mutation in MYBPC1. Hum Mutat 33:1435-8 (2012) PMID:22610851 [MYBPC1]
* Koutsopoulos OS et al. Dynamin 2 homozygous mutation in humans with a lethal congenital syndrome. Eur J Hum Genet 21:637-42 (2013) PMID:23092955 [DNM2]
* Patel N et al. ZBTB42 mutation defines a novel lethal congenital contracture syndrome (LCCS6). Hum Mol Genet 23:6584-93 (2014) PMID:25055871 [ZBTB42]
* Laquerriere A et al. Mutations in CNTNAP1 and ADCY6 are responsible for severe arthrogryposis multiplex congenita with axoglial defects. Hum Mol Genet 23:2279-89 (2014) PMID:24319099 [CNTNAP1 ADCY6]
* Ravenscroft G et al. Mutations of GPR126 are responsible for severe arthrogryposis multiplex congenita. Am J Hum Genet 96:955-61 (2015) PMID:26004201 [ADGRG6]
* Casey JP et al. Recessive NEK9 mutation causes a lethal skeletal dysplasia with evidence of cell cycle and ciliary defects. Hum Mol Genet 25:1824-35 (2016) PMID:26908619 [NEK9]
* Maluenda J et al. Mutations in GLDN, Encoding Gliomedin, a Critical Component of the Nodes of Ranvier, Are Responsible for Lethal Arthrogryposis. Am J Hum Genet 99:928-933 (2016) PMID:27616481 [GLDN]
